Reaction: Tryptophanyl-Threonyl-Glutamate (MNXM744949) [side 1] = Tryptophanyl-Threonyl-Glutamate (MNXM744949) [side 2]
Mass and charge balanced. Transport between compartments.
Compounds:
- Tryptophanyl-Threonyl-Glutamate (MNXM744949; biggM:trpthrglu), C20H25N4O7, charge -1, SMILES C[C@@H](O)[C@H](NC(=O)[C@H](N)CC1=CNC2=C1C=CC=C2)C(=O)N[C@H](CCC(=O)[O-])C(=O)O

The same reaction in each source database:
- BiGG: Tryptophanyl-Threonyl-Glutamate [model boundary] = Tryptophanyl-Threonyl-Glutamate [extracellular]

Names: Exchange of TrpThrGlu

Source identifiers: BiGG EX_trpthrglu_e
MetaNetX MNXR157188
